Relations of Homo sapiens DHX8 in Comparative Toxicogenomics Database, through Pathway Commons

DHX8 is affected by 2,2',4,4'-Tetrabromodiphenyl ether [PMID 31675489]; 2,4,6-tribromophenol [PMID 31675489]; 2,4-dibromophenyl 2,4,6-tribromophenyl ether [PMID 31675489]; 3,3',5,5'-tetrabromobisphenol A [PMID 31675489]; Aflatoxin B2 alpha [PMID 30157460]; Arsenic [PMID 25304211]; Cuprizon [PMID 34122009]; FR900359 [PMID 37730182]; aflatoxin B1 [PMID 30157460]; aristolochic acid A [PMID 33212167]; benzatropine [PMID 34122009]; benzo[a]pyrene [PMID 30157460]; benzo[e]pyrene [PMID 30157460]; cadmium atom [PMID 35301059]; caffeine [PMID 35688186]; cannabidiol [PMID 34122009]; copper(II) sulfate [PMID 19549813]; decabromodiphenyl ether [PMID 31675489]; hydrogen peroxide [PMID 18951874]; ivermectin [PMID 32959892]; lead(0) [PMID 19921347]; methapyrilene [PMID 30157460]; methotrexate [PMID 24449571]; methylmercury chloride [PMID 34089799]; ribonucleotide.
DHX8 is affected by tetrahydropalmatine [PMID 20109541]; theophylline [PMID 18951874].